23S-rRNAs (cpd21976) in ModelSEED biochemistry

Synonyms: a 23S rRNA; a 23S ribosomal RNA

MetaCyc 23S-rRNAs

Consumed in:
- 23S-rRNAs <=> 2 ssRNAs (rxn26423, EC 3.1.27.6)
- H2O + 23S-rRNAs <=> 2 rRNA-fragments (rxn48430)